EC 3.13.2.1: adenosylhomocysteinase (BRENDA) (part 2 of 5)

Poulton, J.E.; Butt, V.S. Purification and properties of S-adenosyl-L-homocysteine hydrolase from leaves of spinach beet (1976), Arch. Biochem. Biophys., 172, 135-142.
Organisms: Beta vulgaris
Protein: L. ssp. vulgaris
Reaction and mechanism: S-adenosyl-L-homocysteine + H2O = L-homocysteine + adenosine (reaction equilibrium is in vitro strongly in direction of synthesis of S-adenosyl-L-homocysteine)
Natural substrates and products: S-adenosyl-L-homocysteine + H2O <=> adenosine + L-homocysteine
Substrates and products: DL-homocysteine + 3-deazaadenosine <=> ?; DL-homocysteine + adenosine <=> S-adenosyl-DL-homocysteine
Activators (+): adenosine deaminase
Inhibitors (-): adenine; DL-homocysteine; S-adenosyl-L-methionine
KM: 0.0128 mM for adenosine; 0.041 mM for S-adenosyl-L-homocysteine; 1.2 mM for L-homocysteine; 2.2 mM for DL-homocysteine
Specific activity: 2.84 µmol/min/mg
Source tissue: leaf
pH optimum: 8.5 (synthesis and hydrolysis of S-adenosyl-L-homocysteine)
pH range: 6.5-10 (more than 50% of activity)
Stability: unstable in solutions containing low level of protein, stabilization with bovine serum albumin
Storage: -20°C, with 5 mM beta-mercaptoethanol and 2 mg/ml bovine serum albumin, stable for several months
Purification: 100fold
Application: analysis (study of methylation reactions)

Knudsen, R.C.; Yall, I. Partial purification and characterization of S-adenosylhomocysteine hydrolase isolated from Saccharomyces cerevisiae (1972), J. Bacteriol., 112, 569-575.
Organisms: Saccharomyces cerevisiae
Reaction and mechanism: S-adenosyl-L-homocysteine + H2O = L-homocysteine + adenosine (reaction equilibrium is in vitro strongly in direction of synthesis of S-adenosyl-L-homocysteine)
Natural substrates and products: S-adenosyl-L-homocysteine + H2O <=> adenosine + L-homocysteine
Substrates and products: DL-homocysteine + 3-deazaadenosine <=> ?; DL-homocysteine thiolactone <=> ?
Activators (+): adenosine deaminase
Inhibitors (-): adenine; Adenosine diphosphate; adenosine-2'-monophosphate; adenosine-3',5'-cyclic monophosphate; Adenosine-3'-monophosphate; adenosine-5'-monophosphate; ATP; cysteine; deoxyadenosine; L-homocysteine; uridine
Specific activity: 0.503 µmol/min/mg
pH stability: 5 (labile)
Stability: stable to lyophilization
Storage: frozen, stable for several months
Purification: 25.1fold, partial

Wnuk, S.F.; Yuan, C.S.; Borchardt, R.T.; Balzarini, J.; De Clercq, E.; Robins, M.J. Anticancer and antiviral effects and inactivation of S-adenosyl-L-homocysteine hydrolase with 5'-carboxyaldehydes and oximes synthesized from adenosine and sugar-modified analogues (1997), J. Med. Chem., 40, 1608-1628.
Organisms: Homo sapiens
Natural substrates and products: S-adenosyl-L-homocysteine + H2O -> adenosine + L-homocysteine
Cofactors: NAD+
Inhibitors (-): 9-(2-deoxy-beta-D-erythro-pentodialdo-1,4-furanosyl)adenine; 9-(2-deoxy-beta-D-erythro-pentodialdo-1,4-furanosyl)adenine oxime ((E/Z)); 9-(3-deoxy-beta-D-erythro-pentodialdo-1,4-furanosyl)adenine; 9-(3-deoxy-beta-D-erythro-pentodialdo-1,4-furanosyl)adenine oxime ((E/Z)); 9-(alpha-L-lyxo-pentodialdo-1,4-furanosyl)adenine; 9-(alpha-L-lyxo-pentodialdo-1,4-furanosyl)adenine oxime ((E/Z)); 9-(beta-D-arabino-pentodialdo-1,4-furanosyl)adenine; 9-(beta-D-arabino-pentodialdo-1,4-furanosyl)adenine oxime ((E/Z)); 9-(beta-D-ribo-pentodialdo-1,4-furanosyl)adenine; 9-(beta-D-ribo-pentodialdo-1,4-furanosyl)adenine (adenosine-5'-carboxaldehyde); 9-(beta-D-ribo-pentodialdo-1,4-furanosyl)adenine O-benzyloxime ((E/Z)); 9-(beta-D-ribo-pentodialdo-1,4-furanosyl)adenine O-ethyloxime ((E/Z)); 9-(beta-D-ribo-pentodialdo-1,4-furanosyl)adenine O-methyloxime ((E/Z)); 9-(beta-D-ribo-pentodialdo-1,4-furanosyl)adenine oxime ((E/Z))
Source tissue: placenta
Application: medicine (antiviral drug design); medicine (chemotherapeutic drug design)

Jarvi, E.T.; McCarthy, J.R.; Mehdi, S.; Matthews, D.P.; Edwards, M.L.; Prakash, N.J.; Bowlin, T.L.; Sunkara, P.S.; Bey, P. 4',5'-Unsaturated 5'-halogenated nucleosides. Mechanism-based and competitive inhibitors of S-adenosyl-L-homocysteine hydrolase (1991), J. Med. Chem., 34, 647-656.
Organisms: Mus musculus, Rattus norvegicus
Reaction and mechanism: S-adenosyl-L-homocysteine + H2O = L-homocysteine + adenosine (reaction equilibrium is in vitro strongly in direction of synthesis of S-adenosyl-L-homocysteine) [Mus musculus, Rattus norvegicus]
Natural substrates and products: S-adenosyl-L-homocysteine + H2O <=> adenosine + L-homocysteine [Mus musculus, Rattus norvegicus]
Substrates and products: DL-homocysteine + adenosine <=> S-adenosyl-DL-homocysteine [Mus musculus, Rattus norvegicus]
Activators (+): adenosine (prevents inhibition by (Z)-9-(5-deoxy-5-fluoro-beta-D-erythro-pent-4-enofuranosyl)adenine) [Mus musculus]
Inhibitors (-): (E)-4',5'-didehydro-2',5'-dideoxy-5'-fluoroadenosine [Rattus norvegicus]; (E)-4',5'-didehydro-5'-deoxy-5'-chloro-5'-fluoroadenosine (competitive) [Rattus norvegicus]; (E)-9-(5-deoxy-5-fluoro-beta-D-erythro-pent-4-enofuranosyl)adenine [Mus musculus, Rattus norvegicus]; (E)-9-(5-deoxy-5-fluoro-beta-D-threo-pent-4-enofuranosyl)-9H-purin-6-amine (competitive) [Rattus norvegicus]; (Z)-4',5'-didehydro-2',5'-dideoxy-5'-fluoroadenosine (competitive) [Rattus norvegicus]; (Z)-4',5'-didehydro-5'-chloro-5'-deoxyadenosine (competitive) [Rattus norvegicus]; (Z)-4',5'-didehydro-5'-deoxy-5'-chloro-5'-fluoroadenosine (competitive) [Rattus norvegicus]; (Z)-9-(5-deoxy-5-fluoro-beta-D-erythro-pent-4-enofuranosyl)adenine [Mus musculus, Rattus norvegicus]; (Z)-9-(5-deoxy-5-fluoro-beta-D-threo-pent-4-enofuranosyl)-9H-purin-6-amine (competitive) [Rattus norvegicus]; 5'-deoxy-5',5'-difluoradenosine [Mus musculus, Rattus norvegicus]
Source tissue: liver [Mus musculus, Rattus norvegicus]
Storage: -70°C [Mus musculus]
Purification: partial [Mus musculus]
Application: medicine (antiviral drug design) [Mus musculus, Rattus norvegicus]

Minotto, L.; Ko, G.A.; Edwards, M.R.; Bagnara, A.S. Trichomonas vaginalis: Expression and characterization of recombinant S-adenosylhomocysteinase (1998), Exp. Parasitol., 90, 175-180.
Organisms: Trichomonas vaginalis
Natural substrates and products: S-adenosyl-L-homocysteine + H2O <=> adenosine + L-homocysteine
Inhibitors (-): arabinosyladenine
KM: 0.005-0.01 mM for adenosine (native enzyme); 0.02-0.025 mM for adenosine (recombinant enzyme)
Specific activity: 0.32 µmol/min/mg (recombinant enzyme)
Subunits: monomer (monomer is enzymatically active, 1 * 55000, SDS-PAGE)
Molecular weight: 55000 Da (gel filtration and SDS-PAGE)
Storage: -20°C, in 50% glycerol, stable for at least 1 month; -70°C, in 50% glycerol, stable for at least 1 month; 4°C, stable for at least 1 month
Cloning: into Escherichia coli
Application: medicine (antiviral drug design); medicine (anti-parasitic drug design)

Fabianowska-Majewska, K.; Duley, J.A.; Simmonds, H.A. Effects of novel anti-viral adenosine analogues on the activity of S-adenosylhomocysteine hydrolase from human liver (1994), Biochem. Pharmacol., 48, 897-903.
Organisms: Homo sapiens
Substrates and products: DL-homocysteine + adenosine -> S-adenosyl-DL-homocysteine
Inhibitors (-): 1,2,4,triazole-3-carboxamide riboside (ribavirin); 2'-deoxyadenosine; 2'3'-dideoxyadenosine; 2-chloroadenosine; 3'-deoxyadenosine; 5'-deoxy,5'-methylthioadenosine; 5'-iodo-5'-deoxyadenosine; 5-amino-4-imidazole carboxamide riboside; 9-beta-D-arabinofuranosyladenine; adenosylornithine (sinefungin); neplanocin A; S-adenosyl-L-methionine; tubercidin
KM: 0.032 mM for adenosine
Localisation: cytosol
Molecular weight: 190000 Da (gel filtration)
Purification: partial, 500fold
Application: medicine (antiviral drug design)

Kloor, D.; Fuchs, S.; Petroktistis, F.; Delabar, U.; Muhlbauer, B.; Quast, U.; Osswald, H. Effects of ions on adenosine binding and enzyme activity of purified S-adenosylhydrolase from bovine kidney (1998), Biochem. Pharmacol., 56, 1493-1496.
Organisms: Bos taurus
Reaction and mechanism: S-adenosyl-L-homocysteine + H2O = L-homocysteine + adenosine (reaction equilibrium is in vitro strongly in direction of synthesis of S-adenosyl-L-homocysteine)
Natural substrates and products: S-adenosyl-L-homocysteine + H2O <=> adenosine + L-homocysteine
Cofactors: NAD+ (essential for adenosine binding)
Activators (+): phosphate
Inhibitors (-): CaCl2 (reduces adenosine binding); Na+ (reduces adenosine binding)
KM: 0.0054 mM for adenosine (phosphate added); 0.0101 mM for adenosine (no phosphate added); 0.0103 mM for S-adenosyl-L-homocysteine (phosphate added); 0.0125 mM for S-adenosyl-L-homocysteine (no phosphate added)
Source tissue: kidney
Subunits: tetramer
Storage: -20°C
Application: medicine (antiviral drug design)

Impagnatiello, A.; Franceschini, N.; Oratore, A.; Bozzi, A. Inhibition studies of S-adenosylhomocysteine hydrolase purified from Acinetobacter calcoaceticus ULA-501 (1996), Biochimie, 78, 267-272.
Organisms: Acinetobacter calcoaceticus, Acinetobacter calcoaceticus ULA-501, Bos taurus
Protein: ULA-501 [Acinetobacter calcoaceticus, Acinetobacter calcoaceticus ULA-501]
Reaction and mechanism: S-adenosyl-L-homocysteine + H2O = L-homocysteine + adenosine (reaction equilibrium is in vitro strongly in direction of synthesis of S-adenosyl-L-homocysteine) [Bos taurus, Acinetobacter calcoaceticus]
Natural substrates and products: S-adenosyl-L-homocysteine + H2O <=> adenosine + L-homocysteine [Bos taurus, Acinetobacter calcoaceticus, Acinetobacter calcoaceticus ULA-501]
Substrates and products: DL-homocysteine + adenosine <=> S-adenosyl-DL-homocysteine [Bos taurus, Acinetobacter calcoaceticus, Acinetobacter calcoaceticus ULA-501]
Cofactors: NAD+ [Bos taurus]
Inhibitors (-): 2'-deoxyadenosine [Acinetobacter calcoaceticus, Bos taurus]; 2-chloroadenosine [Acinetobacter calcoaceticus, Bos taurus]; 3-deaza-(+/-)-aristeromycin [Acinetobacter calcoaceticus, Bos taurus]; 3-deazaadenosine [Acinetobacter calcoaceticus, Bos taurus]; cis-diaminedichloride platinum [Acinetobacter calcoaceticus, Bos taurus]; KCl (with ATP-Mg acetate) [Acinetobacter calcoaceticus, Bos taurus]; sinefungin [Acinetobacter calcoaceticus]; trans-diaminedichloride platinum [Acinetobacter calcoaceticus, Bos taurus]
KM: 0.0016 mM for adenosine [Acinetobacter calcoaceticus]; 0.008 mM for adenosine [Bos taurus]
Source tissue: pancreas [Bos taurus]
Subunits: hexamer [Acinetobacter calcoaceticus]
Purification: to homogeneity [Acinetobacter calcoaceticus]

Bozzi, A.; Parisi, M.; Martini, F. Adenosine analogues as inhibitors or inactivators of S-adenosylhomocysteine hydrolase from bovine pancreas (1993), J. Enzyme Inhib., 7, 159-167.
Organisms: Bos taurus
Reaction and mechanism: S-adenosyl-L-homocysteine + H2O = L-homocysteine + adenosine (reaction equilibrium is in vitro strongly in direction of synthesis of S-adenosyl-L-homocysteine)
Natural substrates and products: S-adenosyl-L-homocysteine + H2O <=> adenosine + L-homocysteine
Substrates and products: DL-homocysteine + adenosine <=> S-adenosyl-DL-homocysteine
Inhibitors (-): 2'-deoxyadenosine; 2-chloroadenosine; 3-deaza-(+/-)-aristeromycin; 3-deazaadenosine; Inosine; nebularine; tubercidin
KM: 0.008 mM for adenosine; 0.042 mM for S-adenosyl-L-homocysteine
Source tissue: pancreas
Purification: to homogeneity
Application: medicine (antiviral drug design); medicine (antineoplastic drug design)

Porcelli, M.; Fusco, S.; Inizio, T.; Zappia, V.; Cacciapuoti, G. Expression, purification, and characterization of recombinant S-adenosylhomocysteine hydrolase from the thermophilic archaeon Sulfolobus solfactorius (2000), Protein Expr. Purif., 18, 27-35.
Organisms: Saccharolobus solfataricus
Reaction and mechanism: S-adenosyl-L-homocysteine + H2O = L-homocysteine + adenosine (reaction equilibrium is in vitro strongly in direction of synthesis of S-adenosyl-L-homocysteine)
Natural substrates and products: S-adenosyl-L-homocysteine + H2O <=> adenosine + L-homocysteine
Cofactors: NAD+
KM: 0.014 mM for S-adenosyl-L-homocysteine (complete recombinant enzyme); 0.016 mM for S-adenosyl-L-homocysteine (truncated recombinant enzyme); 0.04 mM for adenosine (complete recombinant enzyme); 0.042 mM for adenosine (truncated recombinant enzyme); 0.148 mM for L-homocysteine (truncated recombinant enzyme); 0.152 mM for L-homocysteine (complete recombinant enzyme)
Specific activity: 0.163 µmol/min/mg (complete recombinant enzyme); 0.165 µmol/min/mg (truncated recombinant enzyme, wild-type)
Subunits: tetramer (homotetramer, recombinant enzymes, SDS-PAGE)
Molecular weight: 190000 Da (recombinant enzymes, gel filtration)
pH optimum: 7.5 (complete recombinant enzyme)
Temperature optimum: 75 °C (recombinant enzymes)
Temperature range: truncated recombinant enzyme
Thermal stability: 88 °C (melting temperature, truncated recombinant enzyme); 95 °C (melting temperature, complete recombinant enzyme)
Stability: unusual stability in protein denaturants and detergents, complete recombinant enzyme
Cloning: into Escherichia coli
Purification: truncated recombinant enzyme: 71.7fold, complete recombinant enzyme: to homogeneity
Application: medicine (antiviral drug design)

Kloor, D.; Kurz, J.; Fuchs, S.; Faust, B.; Osswald, H. S-adenosylhomocysteine-hydrolase from bovine kidney: Enzymatic and binding properties (1996), Kidney Blood Press. Res., 19, 100-108.
Organisms: Bos taurus
Reaction and mechanism: S-adenosyl-L-homocysteine + H2O = L-homocysteine + adenosine (reaction equilibrium is in vitro strongly in direction of synthesis of S-adenosyl-L-homocysteine)
Natural substrates and products: S-adenosyl-L-homocysteine + H2O <=> adenosine + L-homocysteine
Inhibitors (-): 2'-deoxyadenosine; adenine; adenosine; adenosine-5'-monophosphate; ATP; cAMP; Inosine
KM: 0.005 mM for S-adenosyl-L-homocysteine; 0.0056 mM for adenosine
Specific activity: 0.25 µmol/min/mg
Source tissue: kidney
Molecular weight: 190000 Da (gel filtration)
Storage: -20°C, stability of the adenosine binding site is reduced from Kd 6.8 to 29 nM within 4 months
Purification: 205fold to homogeneity

Kajander, O.; Eloranta, T.; Raina, A. A sensitive isotopic assay method for S-adenosylhomocysteine hydrolase. Some properties of the enzyme from rat liver (1976), Biochim. Biophys. Acta, 438, 522-531.
Organisms: Rattus norvegicus
Protein: Wistar rats
Reaction and mechanism: S-adenosyl-L-homocysteine + H2O = L-homocysteine + adenosine (reaction equilibrium is in vitro strongly in direction of synthesis of S-adenosyl-L-homocysteine)
Natural substrates and products: S-adenosyl-L-homocysteine + H2O <=> adenosine + L-homocysteine
Inhibitors (-): L-homocysteine
KM: 0.0007 mM for adenosine (liver enzyme); 0.08 mM for L-homocysteine (liver enzyme)
Specific activity: 0.0004 µmol/min/mg (intestinal mucosa enzyme, without adenosine deaminase inhibitor); 0.0052 µmol/min/mg (intestinal mucosa enzyme, with adenosine deaminase inhibitor); 0.0845 µmol/min/mg (liver enzyme, without adenosine deaminase inhibitor); 0.0861 µmol/min/mg (liver enzyme, with adenosine deaminase inhibitor)
Source tissue: intestinal mucosa; liver
pH optimum: 7-7.5 (liver enzyme)
Storage: -80°C, intestinal mucosa enzyme, crude preparation, stable for at least 1 week
Purification: partial, liver enzyme

Liau, M.C.; Chang, C.F.; Saunders, G.F.; Tsai, Y.H. S-Adenosylhomocysteine hydrolases as the primary target enzymes in androgen regulation of methylation complexes (1981), Arch. Biochem. Biophys., 208, 261-272.
Organisms: Rattus norvegicus, Rattus norvegicus Sprague-Dawley
Protein: Sprague-Dawley [Rattus norvegicus, Rattus norvegicus Sprague-Dawley]
Natural substrates and products: S-adenosyl-L-homocysteine + H2O -> adenosine + L-homocysteine [Rattus norvegicus, Rattus norvegicus Sprague-Dawley]
Activators (+): 5alpha-dihydrotestosterone (stimulating and stabilizing, promotes formation of ternary complexes, restores specific activity after hypophysectomy) [Rattus norvegicus]
KM: 0.00033 mM for adenosine (column-retained isozyme) [Rattus norvegicus]; 0.00181 mM for adenosine (flow-through isozyme) [Rattus norvegicus]
Localisation: cytosol [Rattus norvegicus]
Source tissue: Novikoff hepatoma cell [Rattus norvegicus]; prostate gland [Rattus norvegicus]; testis [Rattus norvegicus]
Stability: isozymes become unstable after DEAE-cellulose chromatography, ternary tRNA complexes are most stable form of enzymes, testosterone promotes formation of ternary complexes and prevents inactivation, hyperphysectomy leads to dissociation of ternary complexes and to loss of specific activity, stability of enzyme also improved by 5alpha-dihydrotestosterone [Rattus norvegicus]
Purification: to homogeneity [Rattus norvegicus]

Kamatani, N.; Willis, E.H.; Carson, D.A. Selection and characterization of a murine lymphoid cell line partially deficient in S-adenosylhomocysteine hydrolase (1983), Biochim. Biophys. Acta, 762, 205-214.
Organisms: Mus musculus
Reaction and mechanism: S-adenosyl-L-homocysteine + H2O = L-homocysteine + adenosine (reaction equilibrium is in vitro strongly in direction of synthesis of S-adenosyl-L-homocysteine)
Natural substrates and products: S-adenosyl-L-homocysteine + H2O <=> adenosine + L-homocysteine
KM: 0.0004 mM for adenosine (mutant Sahn 12 enzyme); 0.00042 mM for adenosine (wild-type R 1.1); 0.156 mM for L-homocysteine (mutant Sahn 12); 0.163 mM for L-homocysteine (wild-type R 1.1)
Specific activity: 0.00072-0.00089 µmol/min/mg (mutant Sahn 12 enzyme, crude or dialyzed cell extracts); 0.0068-0.0075 µmol/min/mg (wild-type R 1.1 enzyme, crude or dialyzed cell extracts)
Source tissue: adult T-cell lymphoma cell (cell line R 1.1: wild-type, Sahn 12: mutant clone)
pH optimum: 7 (R 1.1 and Sahn 12 enzymes)
Purification: R 1.1: 378fold, 483fold: Sahn 12

Parker, N.B.; Yang, X.; Hanke, J.; Mason, K.A.; Schowen, R.L.; Borchardt, R.T.; Yin, D.H. Trypanosoma cruzi: molecular cloning and characterization of the S-adenosylhomocysteine hydrolase (2003), Exp. Parasitol., 105, 149-158.
Organisms: Trypanosoma cruzi
Protein: SAHH (Q7YUF0)
Substrates and products: S-adenosyl-DL-homocysteine + H2O -> DL-homocysteine + adenosine (the reversible catalysis depends on the binding of NAD+ to the enzyme)
kcat: 1 s-1 for S-adenosyl-DL-homocysteine (pH 7.2, 37°C); 3 s-1 for adenosine (pH 7.2, 37°C); 3 s-1 for DL-homocysteine (pH 7.2, 37°C)
Subunits: tetramer (4 * 48000, SDS-PAGE)
Molecular weight: 48000 Da (4 * 48000, SDS-PAGE); 200000 Da (gel filtration)
pI: 6 (calculation from nucleotide sequence)
Cloning: overexpression in Escherichia coli
Names used: AdoHyc hydrolase

Nakanishi, M.; Iwata, A.; Yatome, C.; Kitade, Y. Purification and properties of recombinant Plasmodium falciparum S-adenosyl-L-homocysteine hydrolase (2001), J. Biochem., 129, 101-105.
Organisms: Homo sapiens, Plasmodium falciparum
Substrates and products: S-adenosyl-DL-homocysteine + H2O <=> DL-homocysteine + adenosine [Homo sapiens, Plasmodium falciparum]
Cofactors: NAD+ (contains 0.27 mol of NAD+ per mol of subunit) [Plasmodium falciparum]; NAD+ (contains 0.65 mol of NAD+ per mol of subunit) [Homo sapiens]; NADH (contains 0.19 mol of NAD+ per mol of subunit) [Homo sapiens]; NADH (contains 0.47 mol of NAD+ per mol of subunit) [Plasmodium falciparum]
Inhibitors (-): neplanocin A (IC50: 47 nM) [Homo sapiens]; neplanocin A (IC50: 101 nM) [Plasmodium falciparum]
IC50: 0.000047 mM for neplanocin A (IC50: 47 nM) [Homo sapiens]; 0.000101 mM for neplanocin A (IC50: 101 nM) [Plasmodium falciparum]
KM: 0.0006 mM for DL-homocysteine (pH 7.2, 30°C) [Plasmodium falciparum]; 0.0012 mM for S-adenosyl-DL-homocysteine (pH 7.2, 30°C) [Plasmodium falciparum]; 0.0014 mM for DL-homocysteine (pH 7.2, 30°C) [Homo sapiens]; 0.0078 mM for S-adenosyl-DL-homocysteine (pH 7.2, 30°C) [Homo sapiens]; 0.0643 mM for adenosine (pH 7.2, 30°C) [Plasmodium falciparum]; 0.111 mM for adenosine (pH 7.2, 30°C) [Homo sapiens]
kcat: 84 s-1 for S-adenosyl-DL-homocysteine (pH 7.2, 30°C) [Plasmodium falciparum]; 312 s-1 for adenosine (pH 7.2, 30°C) [Plasmodium falciparum]; 312 s-1 for DL-homocysteine (pH 7.2, 30°C) [Plasmodium falciparum]; 1908 s-1 for S-adenosyl-DL-homocysteine (pH 7.2, 30°C) [Homo sapiens]; 6666 s-1 for adenosine (pH 7.2, 30°C) [Homo sapiens]; 6666 s-1 for DL-homocysteine (pH 7.2, 30°C) [Homo sapiens]
Specific activity: 0.11 µmol/min/mg [Plasmodium falciparum]; 2.4 µmol/min/mg [Homo sapiens]
Subunits: tetramer (4 * 43000, SDS-PAGE) [Homo sapiens]; tetramer (4 * 55000, SDS-PAGE) [Plasmodium falciparum]
Molecular weight: 43000 Da (4 * 43000, SDS-PAGE) [Homo sapiens]; 55000 Da (4 * 55000, SDS-PAGE) [Plasmodium falciparum]; 150000 Da (gel filtration) [Homo sapiens]; 200000 Da (gel filtration) [Plasmodium falciparum]
pH optimum: 7.4 (hydrolysis of S-adenosyl-DL-homocysteine) [Homo sapiens]; 7.6 (hydrolysis of S-adenosyl-DL-homocysteine) [Plasmodium falciparum]
pH range: 6-8 (pH 6.0: about 45% of maximal activity, pH 8.0: about 90% of maximal activity, hydrolysis of S-adenosyl-DL-homocysteine) [Plasmodium falciparum]; 6-8 (pH 6.0: about 60% of maximal activity, pH 8.0: about 60% of maximal activity, hydrolysis of S-adenosyl-DL-homocysteine) [Homo sapiens]
Temperature optimum: 50 °C (hydrolysis of S-adenosyl-DL-homocysteine) [Homo sapiens]; 55 °C (hydrolysis of S-adenosyl-DL-homocysteine) [Plasmodium falciparum]
Temperature range: 35-55 °C (35°C: about 60% of maximal activity, 55°C: about 75% of maximal activity, hydrolysis of S-adenosyl-DL-homocysteine) [Homo sapiens]; 40-60 °C (40°C: about 50% of maximal activity, 60°C: about 85% of maximal activity, hydrolysis of S-adenosyl-DL-homocysteine) [Plasmodium falciparum]
Cloning: expression in Escherichia coli [Homo sapiens, Plasmodium falciparum]
Application: medicine (development of a specific inhibitor for Plasmodium falciparum SAH hydrolase as a chemotherapeutic agent against malaria) [Plasmodium falciparum]
Names used: SAH hydrolase [Homo sapiens, Plasmodium falciparum]

Collazo, E.; Couture, J.F.; Bulfer, S.; Trievel, R.C. A coupled fluorescent assay for histone methyltransferases (2005), Anal. Biochem., 342, 86-92.
Organisms: Saccharolobus solfataricus
Substrates and products: S-adenosyl-DL-homocysteine + H2O -> DL-homocysteine + adenosine
Application: molecular biology (a coupled fluorescent assay for histone methyltransferase utilizes S-adenosylhomocysteine hydrolase to hydrolyze the methyltransfer product S-adenosylhomocysteine to homocysteine and adenosine. The homocysteine concentration is then determined through conjugation of its free sulfhydryl moiety to a thiol-sensitive fluorophore. the assay allows rapid and facile determination of histine methyltransferase kinetics and can be adapted to measure the enzymatic activity of a wide variety of S-adenosylmethionine-dependent methyltransferases)
Names used: SAHH

Wnuk, S.F.; Lewandowska, E.; Sacasa, P.R.; Crain, L.N.; Zhang, J.; Borchardt, R.T.; De Clercq, E. Stereoselective synthesis of sugar-modified enyne analogues of adenosine and uridine. Interaction with S-adenosyl-L-homocysteine hydrolase and antiviral and cytotoxic effects (2004), J. Med. Chem., 47, 5251-5257.
Organisms: Homo sapiens
Protein: recombinant
Substrates and products: DL-homocysteine + adenosine -> S-adenosyl-DL-homocysteine + H2O
Inhibitors (-): 9-[5,6,7,8-tetradeoxy-8-iodo-beta-D-ribo-oct-5(E)-en-7-yno-furanosyl]adenine; 9-[5,6,7,8-tetradeoxy-beta-D-ribo-oct-5(E)-en-7-ynofuranosyl]adenine
Ki: 0.00055 mM for 9-[5,6,7,8-tetradeoxy-beta-D-ribo-oct-5(E)-en-7-ynofuranosyl]adenine (37°C, pH 7.2); 0.1185 mM for 9-[5,6,7,8-tetradeoxy-8-iodo-beta-D-ribo-oct-5(E)-en-7-yno-furanosyl]adenine (37°C, pH 7.2)
Source tissue: placenta

Tanaka, N.; Nakanishi, M.; Kusakabe, Y.; Shiraiwa, K.; Yabe, S.; Ito, Y.; Kitade, Y.; Nakamura, K.T. Crystal structure of S-adenosyl-L-homocysteine hydrolase from the human malaria parasite Plasmodium falciparum (2004), J. Mol. Biol., 343, 1007-1017.
Organisms: Plasmodium falciparum
Protein: PFE1050w (P50250)
Natural substrates and products: S-adenosyl-L-homocysteine hydrolase is a regulator of biological methylations. Inhibitors of SAHH affect the methylation status of nucleic acids, proteins, and small molecules
Substrates and products: DL-homocysteine + adenosine -> S-adenosyl-DL-homocysteine + H2O
Crystal structure: crystal structure of PfSAHH complexed with the reaction product adenosine. Crystals belong to an orthorhombic space group P2(1)2(1)2(1) with cell dimensions of a = 77.09 A, b = 86.15 A, and c = 333.8 A
Application: medicine (SAHH inhibitors are expected to provide a new type of chemotherapeutic agent against malaria)
Names used: SAHH

Shea, T.B.; Ashline, D.; Ortiz, D.; Milhalik, S.; Rogers, E. The S-adenosyl homocysteine hydrolase inhibitor 3-deaza-adenosine prevents oxidative damage and cognitive impairment following folate and vitamin E deprivation in a murine model of age-related, oxidative stress-induced neurodegeneration (2004), Neuromolecular Med., 5, 171-180.
Organisms: Mus musculus
Inhibitors (-): 3-deaza-adenosine (the inhibitor of S-adenosyl homocysteine hydrolase prevents oxidative damage and cognitive impairment following folate and vitamin E deprivation in a murine model of age-related, oxidative stress-induced neurodegeneration. The inhibitor might by useful in therapeutic approach to delay neurodegeneration in Alzheimer's disease)

de Clercq, E. John Montgomery's legacy: carbocyclic adenosine analogues as SAH hydrolase inhibitors with broad-spectrum antiviral activity (2005), Nucleosides Nucleotides Nucleic Acids, 24, 1395-1415.
Organisms: Mus musculus
Natural substrates and products: S-adenosyl-L-homocysteine + H2O -> adenosine + L-homocysteine (through the hydrolysis of S-adenosyl-L-homocysteine, the SAH hydrolase prevents the accumulation of S-adenosyl-L-homocysteine that would otherwise lead to an inhibition of the S-adenosyl-L-methionine-dependent methylation reactions, including those that are required for the maturation (i.e. 5'-capping) of viral mRNAs)
Inhibitors (-): (-)-5'-noraristeromycin (potent antiviral based on the inhibitory effect on the replication of two reporter viruses, vesicular stomatitis virus and vaccinia virus); (6'R)-6'-C-methylneplanocin A (potent antiviral based on the inhibitory effect on the replication of two reporter viruses, vesicular stomatitis virus and vaccinia virus); 3-(4-amino-1H-imidazo[4,5-c]pyridin-1-yl)cyclopentane-1,2-diol (potent antiviral based on the inhibitory effect on the replication of two reporter viruses, vesicular stomatitis virus and vaccinia virus); 3-(6-amino-9H-purin-9-yl)cyclopentane-1,2-diol (potent antiviral based on the inhibitory effect on the replication of two reporter viruses, vesicular stomatitis virus and vaccinia virus); 3-deazaneplanocin A (potent antiviral based on the inhibitory effect on the replication of two reporter viruses, vesicular stomatitis virus and vaccinia virus); 5-(4-amino-1H-imidazo[4,5-c]pyridin-1-yl)cyclopent-3-ene-1,2-diol (potent antiviral based on the inhibitory effect on the replication of two reporter viruses, vesicular stomatitis virus and vaccinia virus); 5-(6-amino-9H-purin-9-yl)cyclopent-3-ene-1,2-diol (potent antiviral based on the inhibitory effect on the replication of two reporter viruses, vesicular stomatitis virus and vaccinia virus); 6'-beta-fluoroaristeromycin (potent antiviral based on the inhibitory effect on the replication of two reporter viruses, vesicular stomatitis virus and vaccinia virus); carbocyclic 3-deazaadenosine (potent antiviral based on the inhibitory effect on the replication of two reporter viruses, vesicular stomatitis virus and vaccinia virus); neplanocin A (potent antiviral based on the inhibitory effect on the replication of two reporter viruses, vesicular stomatitis virus and vaccinia virus)
Application: medicine (SAH hydrolase is an attractive target for antiparasitic and antiviral drug design)
Names used: SAH hydrolase

Porcelli, M.; Moretti, M.A.; Concilio, L.; Forte, S.; Merlino, A.; Graziano, G.; Cacciapuoti, G. S-Adenosylhomocysteine hydrolase from the archaeon Pyrococcus furiosus: biochemical characterization and analysis of protein structure by comparative molecular modeling (2005), Proteins, 58, 815-825.
Organisms: Homo sapiens, Pyrococcus furiosus
Protein: ahcY (P50251) [Pyrococcus furiosus]
Natural substrates and products: S-adenosyl-L-homocysteine + H2O <=> L-homocysteine + adenosine (the enzyme catalyzes the breakdown of S-adenosylhomocysteine, a powerful inhibitor of most transmethylation reactions, to adenosine and L-homocysteine) [Pyrococcus furiosus]
Substrates and products: DL-homocysteine + adenosine -> S-adenosyl-DL-homocysteine [Pyrococcus furiosus]; S-adenosyl-DL-homocysteine + H2O -> DL-homocysteine + adenosine [Homo sapiens, Pyrococcus furiosus]; S-adenosyl-L-homocysteine + H2O <=> L-homocysteine + adenosine [Pyrococcus furiosus]
Inhibitors (-): 2-fluoronoraristeromycin [Homo sapiens, Pyrococcus furiosus]; dithiothreitol (0.8 M, reduces activity) [Pyrococcus furiosus]; noraristeromycin [Homo sapiens, Pyrococcus furiosus]
Ki: 0.000024 mM for noraristeromycin (30°C, pH 7.6, mutant enzyme C59T) [Pyrococcus furiosus]; 0.000028 mM for noraristeromycin (30°C, pH 7.6, mutant enzyme T60A) [Homo sapiens]; 0.000029 mM for noraristeromycin (30°C, pH 7.6, mutant enzyme A84Q) [Pyrococcus furiosus]; 0.000034 mM for noraristeromycin (30°C, pH 7.6, wild-type enzyme) [Pyrococcus furiosus]; 0.000036 mM for noraristeromycin (30°C, pH 7.6, mutant enzyme C59S) [Pyrococcus furiosus]; 0.000039 mM for noraristeromycin (30°C, pH 7.6, mutant enzyme T60S) [Homo sapiens]; 0.00006 mM for 2-fluoronoraristeromycin (30°C, pH 7.6, mutant enzyme T60S) [Homo sapiens]; 0.000092 mM for noraristeromycin (30°C, pH 7.6, wild-type enzyme) [Homo sapiens]; 0.0001 mM for noraristeromycin (30°C, pH 7.6, mutant enzyme T60C) [Homo sapiens]; 0.000116 mM for 2-fluoronoraristeromycin (30°C, pH 7.6, mutant enzyme A84Q) [Pyrococcus furiosus]; 0.000129 mM for 2-fluoronoraristeromycin (30°C, pH 7.6, mutant enzyme T60A) [Homo sapiens]; 0.00013 mM for 2-fluoronoraristeromycin (30°C, pH 7.6, mutant enzyme C59S) [Pyrococcus furiosus]; 0.000154 mM for 2-fluoronoraristeromycin (30°C, pH 7.6, wild-type enzyme) [Pyrococcus furiosus]; 0.000272 mM for 2-fluoronoraristeromycin (30°C, pH 7.6, mutant enzyme T60C) [Homo sapiens]; 0.00041 mM for noraristeromycin (30°C, pH 7.6, mutant enzyme Q85A) [Homo sapiens]; 0.003 mM for 2-fluoronoraristeromycin (30°C, pH 7.6, wild-type enzyme) [Homo sapiens]; 0.0168 mM for 2-fluoronoraristeromycin (30°C, pH 7.6, mutant enzyme Q85A) [Homo sapiens]
KM: 0.00024 mM for S-adenosyl-DL-homocysteine (30°C, pH 7.6, mutant enzyme A84Q) [Pyrococcus furiosus]; 0.00025 mM for S-adenosyl-DL-homocysteine (30°C, pH 7.6, mutant enzyme C59T) [Pyrococcus furiosus]; 0.00029 mM for S-adenosyl-DL-homocysteine (30°C, pH 7.6, wild-type enzyme) [Pyrococcus furiosus]; 0.00039 mM for S-adenosyl-DL-homocysteine (30°C, pH 7.6, mutant enzyme C59S) [Pyrococcus furiosus]; 0.0007 mM for S-adenosyl-DL-homocysteine (30°C, pH 7.6, mutant enzyme T60S) [Homo sapiens]; 0.00129 mM for S-adenosyl-DL-homocysteine (30°C, pH 7.6, mutant enzyme T60A) [Homo sapiens]; 0.0014 mM for S-adenosyl-DL-homocysteine (30°C, pH 7.6, wild-type enzyme) [Homo sapiens]; 0.00172 mM for S-adenosyl-DL-homocysteine (30°C, pH 7.6, mutant enzyme T60C) [Homo sapiens]; 0.0048 mM for adenosine (80°C, pH 7.4) [Pyrococcus furiosus]; 0.00555 mM for S-adenosyl-DL-homocysteine (30°C, pH 7.6, mutant enzyme Q85A) [Homo sapiens]; 0.014 mM for S-adenosyl-DL-homocysteine (80°C, pH 7.4) [Pyrococcus furiosus]; 0.14 mM for DL-homocysteine (80°C, pH 7.4) [Pyrococcus furiosus]
kcat: 0.053 s-1 for S-adenosyl-DL-homocysteine (30°C, pH 7.6, mutant enzyme C59S) [Pyrococcus furiosus]; 0.054 s-1 for S-adenosyl-DL-homocysteine (30°C, pH 7.6, mutant enzyme C59T) [Pyrococcus furiosus]; 0.057 s-1 for S-adenosyl-DL-homocysteine (30°C, pH 7.6, mutant enzyme A84Q) [Pyrococcus furiosus]; 0.058 s-1 for S-adenosyl-DL-homocysteine (30°C, pH 7.6, wild-type enzyme) [Pyrococcus furiosus]; 1 s-1 for S-adenosyl-DL-homocysteine (30°C, pH 7.6, mutant enzyme Q85A) [Homo sapiens]; 1.87 s-1 for S-adenosyl-DL-homocysteine (30°C, pH 7.6, mutant enzyme T60C) [Homo sapiens]; 2.55 s-1 for S-adenosyl-DL-homocysteine (30°C, pH 7.6, mutant enzyme T60A) [Homo sapiens]; 2.8 s-1 for S-adenosyl-DL-homocysteine (30°C, pH 7.6, mutant enzyme T60S) [Homo sapiens]; 3.45 s-1 for S-adenosyl-DL-homocysteine (30°C, pH 7.6, wild-type enzyme) [Homo sapiens]
Specific activity: 0.033 µmol/min/mg [Pyrococcus furiosus]
Function: physiological function (the enzyme catalyzes the breakdown of S-adenosylhomocysteine, a powerful inhibitor of most transmethylation reactions, to adenosine and L-homocysteine) [Pyrococcus furiosus]
Variants: A84Q (kcat/Km is 1.2fold higher then wild-type value. Ki-value for noraristeromycin is 1.2fold lower than wild-type value, Ki-value for 2-fluoronoraristeromycin is 1.3fold lower than wild-type value) [Pyrococcus furiosus]; C59S (kcat/Km is 1.5fold lower then wild-type value. Ki-value for noraristeromycin is 1.1fold higher than wild-type value, Ki-value for 2-fluoronoraristeromycin is 1.2fold lower than wild-type value) [Pyrococcus furiosus]; C59T (kcat/Km is 1.1fold higher then wild-type value. Ki-value for noraristeromycin is 1.4fold lower than wild-type value, Ki-value for 2-fluoronoraristeromycin more than 6.5fold higher than wild-type value) [Pyrococcus furiosus]; Q85A (kcat/Km is 13.45fold lower then wild-type value. Ki-value for noraristeromycin is 4.46fold higher than wild-type value, Ki-value for 2-fluoronoraristeromycin is 5.6fold higher than wild-type value) [Homo sapiens]; T60A (kcat/Km is 1.23 fold lower then wild-type value. Ki-value for noraristeromycin is 3.3fold lower than wild-type value, Ki-value for 2-fluoronoraristeromycin is 23fold lower than wild-type value) [Homo sapiens]; T60C (kcat/Km is 2.3fold lower then wild-type value. Ki-value for noraristeromycin is 1.2fold higher than wild-type value, Ki-value for 2-fluoronoraristeromycin 11fold lower than wild-type value) [Homo sapiens]; T60S (kcat/Km is 1.6fold higher then wild-type value. Ki-value for noraristeromycin is 2.3fold lower than wild-type value, Ki-value for 2-fluoronoraristeromycin is 50fold lower than wild-type value) [Homo sapiens]
Subunits: homotetramer (4 * 47000, SDS-PAGE) [Pyrococcus furiosus]; tetramer (4 * 47000, SDS-PAGE) [Pyrococcus furiosus]
Molecular weight: 47000 Da (4 * 47000, SDS-PAGE) [Pyrococcus furiosus]; 190000 Da (gel filtration) [Pyrococcus furiosus]
pH optimum: 7.4 [Pyrococcus furiosus]
Temperature optimum: 80 °C (assay at) [Pyrococcus furiosus]; 95 °C [Pyrococcus furiosus]
Temperature range: 75-105 °C (75°C: about 50% of maximal activity, 105°C: about 45% of maximal activity) [Pyrococcus furiosus]; 75-105 °C (75°C: about 50% of maximalm activity, 105°C: about 45% of maximal activity) [Pyrococcus furiosus]
pI: 5.1 (isoelectric focusing, pH-range 3-10 and 4.0-6.5) [Pyrococcus furiosus]; 5.1 (isoelectric focusing, pH ranges 310 and 4.06.5) [Pyrococcus furiosus]
Thermal stability: 90 °C (1 h, stable) [Pyrococcus furiosus]; 90 °C (1 h, no loss of activity) [Pyrococcus furiosus]; 95 °C (half-life: 50 min) [Pyrococcus furiosus]; 98 °C (melting temperature) [Pyrococcus furiosus]; 100 °C (half-life: 5 min) [Pyrococcus furiosus]
Cloning: expression in Escherichia coli [Pyrococcus furiosus]; expression of mutant enzymes T60C, T60S, T60A and Q85A in Escherichia coli [Homo sapiens]; expression of mutant enzymesC59T, C59S and A84Q in Escherichia coli [Pyrococcus furiosus]
Purification: recombinant [Pyrococcus furiosus]
Names used: AdoHcy hydrolase [Pyrococcus furiosus]; AdoHcyHD [Pyrococcus furiosus]; HsSAHH [Homo sapiens]; PF0343 [Pyrococcus furiosus]; PfAdoHcyHD [Pyrococcus furiosus]; PfSAHH [Pyrococcus furiosus]; S-adenosylhomocysteine hydrolase [Pyrococcus furiosus]